Pathway figure: Targeting mTOR and Glycolysis in HER2-Positive Breast Cancer
Paper: Targeting mTOR and Glycolysis in HER2-Positive Breast Cancer. Ryan W. Holloway, et al. Cancers (Basel). 2021 Jun;13(12):2922. PMC8230691, F3

Caption: Glycolysis and aerobic respiration. The first phase of glycolysis (blue box) is the destabilization of glucose, resulting in the formation of glucose 6-phosphate (Glucose-6-P), which is further processed to β-d-Fructose 1,6-bisphosphate (FBP). In the second phase of glycolysis, FBP is converted to glyceraldehyde 3-phosphate (G-3-P). In the final phase of glycolysis, G-3-P undergoes several steps to generate pyruvate and 2 ATP molecules. In the presence of sufficient oxygen, pyruvate is transported into the mitochondria where pyruvate is processed by the tricarboxylic acid (TCA) cycle that transfers electrons to the electron transport chain (ETC) for oxidative phosphorylation, which produces ~36 molecules of ATP. In contrast, anaerobic or aerobic glycolysis instead uses LDH to facilitate the conversion of pyruvate and NADH to lactate, NAD+, and two ATP molecules. Growth factors mediate glycolytic metabolism through activation of tyrosine kinases (such as HER2/ErbB2) and/or Akt activation. Akt activates glycolytic enzymes such as hexokinase (HK) and phosphofructokinase (PFK). In addition to activating Akt, tyrosine kinases increase the levels of peptides phosphorylated on tyrosine residues. As pyruvate kinases M2 (PKM) binds to phosphotyrosine on peptides, this subsequently results in increased binding of phosphotyrosine peptides to PKM. This binding suppresses the PKM-mediated generation of pyruvate to be used in glycolysis. Furthermore, Akt activates the mTOR pathway, thereby stimulating protein synthesis and up-regulating numerous components of the glycolytic pathway. With low levels of ATP, LKB1-activated AMPK can inhibit mTOR-dependent protein synthesis and the activation of glycolytic genes.
